# UBE2N
Organism: Homo sapiens

Complexes listed under this subunit:
UBE2N, ZNRF1 [PDB; PDB:5ywr]
Ubc13-Rnf8: RNF8, UBE2N [SPIKE]
RNF8, HERC2, UBE2N, UBE2V2 [KEGG-MEDICUS]
HERC2, UBE2N, UBE2V2, RNF168 [KEGG-MEDICUS]
UBE2N x2, TRAF6 x2 [PDB; PDB:3hcu, PDB:3hct]
RNF8 x5, UBE2N x3, UBE2V2 x3 [PDB; PDB:4orh]
UBE2N x2, UBE2V1 x2, Q96H31 x2 [PDB; PDB:6d6i]
HT_DM_Cluster525: UBA1, UBA7, UBE2N, UBE2NL [Compleat; PMID 22036573]
Ubiquitin-protein ligase (UBE2N, UBE2V2/MMS2): UBE2N [Compleat; PMID 11057907]
ubiquitin conjugating enzyme complex: UBE2N, UBE2V1, UBE2V2, UBE2NL [Compleat; PMID 10089880]
OTUB1-UBC13-MMS2 complex: UBE2N x18, UBE2V2 x18, OTUB1 x6 [CORUM, PDB; PMID 22679021; PDB:3von]
Ubiquitin-conjugating enzyme E2 (UBC13-UEV1A): UBE2N, UBE2V1 [CORUM, Compleat, ComplexPortal, SPIKE; PMID 16307917, 14755292, 11057907, 16129784]
Cytosolic multicomponent signaling complex, anti-CD40 stimulated, (Ikbkg, Map3k1, Traf2, Ube2n): UBE2N, TRAF2, MAP3K1, IKBKG [Compleat; PMID 18635759]
Membrane-associated multicomponent signaling complex, anti-CD40 stimulated (Cd40, Ikbkg, Map3k1, Traf2, Ube2n): CD40, UBE2N, TRAF2, MAP3K1, IKBKG [Compleat; PMID 18635759]
Multicomponent signaling complex, anti-CD40 stimulated,(Birc2, Birc3, Cd40, Ikbkg, Map3k1, Traf2, Ube2n): CD40, UBE2N, TRAF2, MAP3K1, BIRC3, BIRC2, IKBKG [Compleat; PMID 18635759]
Multicomponent signaling complex, anti-CD40 stimulated (Birc2, Birc3, Cd40, Ikbkg, Map2k4, Map2k7, Map3k1, Traf2, Ube2n): MAP2K7, CD40, MAP2K4, UBE2N, TRAF2, MAP3K1, BIRC3, BIRC2, IKBKG [Compleat; PMID 18635759]
Ubiquitin ligase (UBE2N, UBE2V2): UBE2N x2, UBE2V2 x2 [CORUM, Compleat, ComplexPortal, PDB, SPIKE, hu.MAP, hu.MAP2; PMID 25909880, 11473255, 11460167, 10089880, 25423605, 14755292, 16129784; PDB:4ONN, PDB:4ONL, PDB:9lhj, PDB:4onl, PDB:4ONM, PDB:3von, PDB:4nri, PDB:4nrg]